Curated chemical-gene interactions, Comparative Toxicogenomics Database
Organism: Rattus norvegicus

Interactions in context:
- the compound inhibits the reaction [SLC22A8 protein results in increased uptake of estrone sulfate] (PMID 10224140)

Compound: methoxytryptophol (MeSH C002465)
